# TNFSF15
Organism: Homo sapiens
Identifier: O95150
Protein name: Tumor necrosis factor ligand superfamily member 15

Regulation collected from pathway and interaction resources:
- TNFRSF6B (Tumor necrosis factor receptor superfamily member 6B) inhibits TNFSF15 [CellPhoneDB, HINT, HPMR, HPRD, SIGNOR; PMID 21300286, 14697332, 11911831]
- CD59 (CD59 glycoprotein) acts on TNFSF15 [Cellinker; PMID 32589946]
- NFKB1 complex induces transcription of TNFSF15 [CytReg, ExTRI, IntAct; PMID 15702971, 19251437, 19815424, 23642711]
- NFKB1+NFKB2 complex induces transcription of TNFSF15 [CytReg, ExTRI, IntAct; PMID 15702971, 19251437, 19815424, 23642711]
- NFKB1+REL complex induces transcription of TNFSF15 [CytReg, ExTRI, IntAct; PMID 15702971, 19251437, 19815424, 23642711]
- NFKB1+RELA complex induces transcription of TNFSF15 [CytReg, ExTRI, IntAct; PMID 15702971, 19251437, 19815424, 23642711]
- NFKB1+RELB complex induces transcription of TNFSF15 [CytReg, ExTRI, IntAct; PMID 15702971, 19251437, 19815424, 23642711]
- NFKB2 complex induces transcription of TNFSF15 [CytReg, ExTRI, IntAct; PMID 15702971, 19251437, 19815424, 23642711]
- NFKB2+REL complex induces transcription of TNFSF15 [CytReg, ExTRI, IntAct; PMID 15702971, 19251437, 19815424, 23642711]
- NFKB2+RELA complex induces transcription of TNFSF15 [CytReg, ExTRI, IntAct; PMID 15702971, 19251437, 19815424, 23642711]
- NFKB2+RELB complex induces transcription of TNFSF15 [CytReg, ExTRI, IntAct; PMID 15702971, 19251437, 19815424, 23642711]
- REL complex induces transcription of TNFSF15 [CytReg, ExTRI, IntAct; PMID 15702971, 19251437, 19815424, 23642711]
- RELA complex induces transcription of TNFSF15 [CytReg, ExTRI, IntAct; PMID 15702971, 19251437, 19815424, 23642711]
- RELA+RELB complex induces transcription of TNFSF15 [CytReg, ExTRI, IntAct; PMID 15702971, 19251437, 19815424, 23642711]
- RELB complex induces transcription of TNFSF15 [CytReg, ExTRI, IntAct; PMID 15702971, 19251437, 19815424, 23642711]
- REL+RELA complex induces transcription of TNFSF15 [CytReg, ExTRI, IntAct; PMID 15702971, 19251437, 19815424, 23642711]
- REL+RELB complex induces transcription of TNFSF15 [CytReg, ExTRI, IntAct; PMID 15702971, 19251437, 19815424, 23642711]
- LITAF (Lipopolysaccharide-induced tumor necrosis factor-alpha factor) induces transcription of TNFSF15 [GEREDB, GOA; PMID 16466659, 21217782]
- NFKB1 (Nuclear factor NF-kappa-B p105 subunit) induces transcription of TNFSF15 [CytReg, ExTRI, IntAct, DoRothEA confidence D; PMID 15702971, 23642711]
- AR (Androgen receptor) regulates transcription of TNFSF15 [HTRIdb; PMID 20610535]
- JUN (Transcription factor Jun) induces transcription of TNFSF15 [CytReg, IntAct, DoRothEA confidence D; PMID 23642711]
- RELA (Transcription factor p65) induces transcription of TNFSF15 [CytReg, ExTRI; PMID 15702971]
- SP1 (Transcription factor Sp1) induces transcription of TNFSF15 [CytReg; PMID 15702971]

Intercellular roles and location: adhesion, cell adhesion, cell surface, cell surface ligand, extracellular, intracellular, ligand, plasma membrane, receptor, secreted, transmembrane, transmembrane predicted